gamma Oryzanol (JAN)
KEGG drug D01221
Also called: Hi-Z (TN)

[Properties]
Formula: C40H58O4
Exact mass: 602.4335
Mol weight: 602.88

[Efficacy]
Antianxiety, Antihyperlipidemic

[Class]
Hypolipidemic agent
DG01946  Hypolipidemic agent

[Classification]
Therapeutic category of drugs in Japan > 1  Agents affecting nervous system and sensory organs > 11  Agents affecting central nervous system > 112  Hypnotics and sedatives, anxiolytics > 1129  Others
Therapeutic category of drugs in Japan > 2  Agents affecting individual organs > 21  Cardiovascular agents > 218  Hyperlipidemia agents > 2189  Others
Risk category of Japanese OTC drugs > Third-class OTC drugs > Inorganic and organic chemicals > gamma Oryzanol
Drug groups > Hypolipidemic agent > DG01946  Hypolipidemic agent
Drug classes > Cardiovascular agent > DG01946  Hypolipidemic agent

[Comment]
Therapeutic category: 1129 2189
Product: D01221<JP>

[Cross-references]
CAS: 11042-64-1
PubChem: 7848284
ChEBI: 32345
LigandBox: D01221
J-GLOBAL: J209.230A
